Organism: Homo sapiens
Source: HumanCyc 17.1

Steps (part 3 of 5):
5. 1-diphospho-1D-myo-inositol (2,3,4,5,6)pentakisphosphate + ATP => ADP + 1,5-bisdiphosphoinositol-1D-myo-inositol (2,3,4,6)tetrakisphosphate (EC 2.7.4.24)
   enzyme: 1-diphosphoinositol pentakisphosphate 5-kinase, encoded by IP6K3; located in cytosol; evidence: experimental, PMID 18981179. Note: Western blot analysis of rat brain revealed the presence of a third inositol hexakisphosphate kinase. A search of the human genome confirmed the presence of a third gene, distinct from the then known HS10997 and HS00942, on chromosome 6 at region 6p21 [PMID 11502751]. The HS08619 gene was amplified from a human brain cDNA library, and found to possess 51 and 45% sequence identity to HS10997 and HS00942, respectively. The gene was used to construct a GST-fusion protein, which was expressed in E. coli and purified. The enzyme catalyzed the same reactions that the other two isoforms catalyze [PMID 11502751]. Multiple forms of mRNA transcripts were found in all tissues tested, with highest density in the cerebellum. The enzyme is found predominantly in the cytoplasm [PMID 11502751].
   enzyme: 1-diphosphoinositol pentakisphosphate 5-kinase, encoded by IP6K2; located in nuclear lumen; evidence: experimental, PMID 18981179. Note: ENZRXN-17131 activity was first reported in the slime mold Dictyostelium discoideum [PMID 8440693], and then from rat hepatocytes [PMID 8343137]. The rat enzyme has been purified from rat brain supernatants [PMID 8633060] and found to be a monomeric protein of 54 kDa that displays high affinity (Km = 0.7 μM) and selectivity for phytate as substrate. That study also reported that the reaction could proceed in the opposite direction as well, transfering a phosphate from 1D-myoinositol 5-diphosphate 1,2,3,4,6-pentakisphosphate to ADP to form ATP. The human HS00942 gene was identified based on its sequence similarity to the HS10997 gene (67%) [PMID 10574768]. This gene has been described before as encoding a protein leading to an increased Pi-uptake in Xenopus laevis oocytes and named PiUS [PMID 9070460]. Northern blot analysis in mice revealed that diphosphoinositol polyphosphate phosphohydrolase 2 is highly expressed in brain and lung and less so in liver, kidney and testis. HEK293 cells were transfected with fusion proteins comprising glutathione S-transferase (GST) and HS00942, and the recombinant enzyme demonstrated ENZRXN-17131 activity of 2 μmol/minute/mg protein [PMID 10574768]. The enzyme can also accept the products of the PPIP5K enzymes, namely 1D-myo-inositol 1-diphosphate 2,3,4,5,6-pentakisphosphate and 1D-myo-inositol 3-diphosphate 1,2,4,5,6-pentakisphosphate, resulting in formation of 1D-myo-inositol 1,5-bis(diphosphate) 2,3,4,6-tetrakisphosphate and 3,5-bisdiphosphoinositol-1D-myo-inositol 2,3,4,6-tetrakisphosphate [PMID 18981179]. Further characterization of the enzyme revealed that it can also phosphorylate a D myo-inositol penta kis phosphate to a diphospho-1D-myo-inositol tetrakisphosphate [PMID 10827188]. The enzyme is found exclusively in the nucleus [PMID 11502751]. inositol hexakisphosphate kinase 2 has been shown to sensitize ovarian carcinoma cells to multiple cancer therapeutics [PMID 11896621].
   enzyme: 1-diphosphoinositol pentakisphosphate 5-kinase, encoded by IP6K1; located in cytosol; evidence: experimental, PMID 18981179. Note: ENZRXN-17131 activity was first reported in the slime mold Dictyostelium discoideum [PMID 8440693], and then from rat hepatocytes [PMID 8343137]. The rat enzyme has been purified from rat brain supernatants [PMID 8633060] and found to be a monomeric protein of 54 kDa that displays high affinity (Km = 0.7 μM) and selectivity for phytate as substrate. That study also reported that the reaction could proceed in the opposite direction as well, transfering a phosphate from 1D-myoinositol 5-diphosphate 1,2,3,4,6-pentakisphosphate to ADP to form ATP. The human HS10997 gene was identified based on its sequence similarity to the rat enzyme [PMID 10574768]. Northern blot analysis in mice revealed that inositol hexakisphosphate kinase 1 is highly expressed in brain and testis and faintly expressed in heart, kidney, liver, lung and spleen. HEK293 cells were transfected with fusion proteins comprising glutathione S-transferase (GST) and HS10997, and the recombinant enzyme demonstrated ENZRXN-17131 activity of 0.76 μmol/minute/mg protein [PMID 10574768]. The enzyme can also accept the products of the PPIP5K enzymes, namely 1D-myo-inositol 1-diphosphate 2,3,4,5,6-pentakisphosphate and 1D-myo-inositol 3-diphosphate 1,2,4,5,6-pentakisphosphate, resulting in formation of 1D-myo-inositol 1,5-bis(diphosphate) 2,3,4,6-tetrakisphosphate and 3,5-bisdiphosphoinositol-1D-myo-inositol 2,3,4,6-tetrakisphosphate [PMID 18981179]. In addition, the enzyme can also phosphorylate a D myo-inositol penta kis phosphate to a diphospho-1D-myo-inositol tetrakisphosphate [PMID 10827188]. The enzyme is found in both the nucleus and and the cytosol [PMID 11502751].
   enzyme: Inositol hexakisphosphate and diphosphoinositol-pentakisphosphate kinase 1, encoded by PPIP5K1; located in cytosol. Note: inositol hexakisphosphate and diphosphoinositol-pentakisphosphate kinase 1 (PPIP5K) is a 1/3-kinase that catalyzes the addition of a second phosphate group to a phosphate group at positions 1 or 3 of the inositol ring. The enzyme can accept phytate, forming 1D-myo-inositol 1-diphosphate 2,3,4,5,6-pentakisphosphate and 1D-myo-inositol 3-diphosphate 1,2,4,5,6-pentakisphosphate, or it can act on the product of IP6K enzymes, 1D-myoinositol 5-diphosphate 1,2,3,4,6-pentakisphosphate, to generate either 1D-myo-inositol 1,5-bis(diphosphate) 2,3,4,6-tetrakisphosphate or 3,5-bisdiphosphoinositol-1D-myo-inositol 2,3,4,6-tetrakisphosphate [PMID 18981179]. The enzyme was initially identified and purified from rat brain [PMID 17702752]. BLAST searches against the rat protein sequence detected two human isoforms, named HS09822 and HS07278. Recombinant human HS09822, expressed in Escherichia coli, was found to phosphorylate a diphospho-1D-myo-inositol pentakisphosphate to a bis(diphospho)-1D-myo-inositol tetrakisphosphate with Vmax = 8.3 nmol/mg of protein/min [PMID 17702752]. The genes encoding the two isoenzymes were independently and simultaneously isolated by a second group [PMID 17690096]. Northern blot analysis indicated that HS09822 is expressed in a variety of tissues and is enriched in skeletal muscle, heart, and brain. Upon the purification of recombinant proteins, this group found that the proteins also catalyzed a robust IP6 kinase activity [PMID 17690096]. A subsequent publication reported that the enzyme phosphorylates phytate to a product that is different from the product of the IP6K enzymes (which are 5-kinases). The exact nature of the products was not known at the time, but it was suggested that the enzyme probably phosphorylates the 4/6 positions [PMID 17412958]. However, uppon development of better techniques, it was shown that the enzyme is a 1/3 kinase [PMID 18981179]. The enzyme was shown to be activated by osmotic stress [PMID 17702752].
   enzyme: Inositol hexakisphosphate and diphosphoinositol-pentakisphosphate kinase 2, encoded by PPIP5K2. Note: inositol hexakisphosphate/diphosphoinositol-pentakisphosphate kinase 2(PPIP5K) is a 1/3-kinase that catalyzes the addition of a second phosphate group to a phosphate group at positions 1 or 3 of the inositol ring. The enzyme can accept phytate, forming 1D-myo-inositol 1-diphosphate 2,3,4,5,6-pentakisphosphate and 1D-myo-inositol 3-diphosphate 1,2,4,5,6-pentakisphosphate, or it can act on the product of IP6K enzymes, 1D-myoinositol 5-diphosphate 1,2,3,4,6-pentakisphosphate, to generate either 1D-myo-inositol 1,5-bis(diphosphate) 2,3,4,6-tetrakisphosphate or 3,5-bisdiphosphoinositol-1D-myo-inositol 2,3,4,6-tetrakisphosphate [PMID 18981179]. The enzyme was initially identified and purified from rat brain [PMID 17702752]. BLAST searches against the rat protein sequence detected two human isoforms, named HS09822 and HS07278. Recombinant human HS07278, expressed in Escherichia coli, was found to phosphorylate a diphospho-1D-myo-inositol pentakisphosphate to a bis(diphospho)-1D-myo-inositol tetrakisphosphate. Overexpression in human embryonic kidney cells substantially increased levels of (PP)2-InsP4 [PMID 17702752]. The genes encoding the two isoenzymes were independently and simultaneously isolated by a second group [PMID 17690096]. Northern blot analysis indicated that HS09822 is expressed in a variety of tissues and is enriched in skeletal muscle, heart, and brain. Upon the purification of recombinant proteins, this group found that the proteins also catalyzed a robust IP6 kinase activity [PMID 17690096]. A subsequent publication reported that the enzyme phosphorylates phytate to a product that is different from the product of the IP6K enzymes (which are 5-kinases). The exact nature of the products was not known at the time, but it was suggested that the enzyme probably phosphorylates the 4/6 positions [PMID 17412958]. However, uppon development of better techniques, it was shown that the enzyme is a 1/3 kinase [PMID 18981179]. The enzyme was shown to be activated by osmotic stress [PMID 17702752].
6. 5-diphospho-1D-myo-inositol (1,2,3,4,6)pentakisphosphate + ATP => ADP + 3,5-bisdiphosphoinositol-1D-myo-inositol (2,3,4,6)tetrakisphosphate (EC 2.7.4.24)
   enzyme: Inositol hexakisphosphate and diphosphoinositol-pentakisphosphate kinase 2, encoded by PPIP5K2. Note: inositol hexakisphosphate/diphosphoinositol-pentakisphosphate kinase 2(PPIP5K) is a 1/3-kinase that catalyzes the addition of a second phosphate group to a phosphate group at positions 1 or 3 of the inositol ring. The enzyme can accept phytate, forming 1D-myo-inositol 1-diphosphate 2,3,4,5,6-pentakisphosphate and 1D-myo-inositol 3-diphosphate 1,2,4,5,6-pentakisphosphate, or it can act on the product of IP6K enzymes, 1D-myoinositol 5-diphosphate 1,2,3,4,6-pentakisphosphate, to generate either 1D-myo-inositol 1,5-bis(diphosphate) 2,3,4,6-tetrakisphosphate or 3,5-bisdiphosphoinositol-1D-myo-inositol 2,3,4,6-tetrakisphosphate [PMID 18981179]. The enzyme was initially identified and purified from rat brain [PMID 17702752]. BLAST searches against the rat protein sequence detected two human isoforms, named HS09822 and HS07278. Recombinant human HS07278, expressed in Escherichia coli, was found to phosphorylate a diphospho-1D-myo-inositol pentakisphosphate to a bis(diphospho)-1D-myo-inositol tetrakisphosphate. Overexpression in human embryonic kidney cells substantially increased levels of (PP)2-InsP4 [PMID 17702752]. The genes encoding the two isoenzymes were independently and simultaneously isolated by a second group [PMID 17690096]. Northern blot analysis indicated that HS09822 is expressed in a variety of tissues and is enriched in skeletal muscle, heart, and brain. Upon the purification of recombinant proteins, this group found that the proteins also catalyzed a robust IP6 kinase activity [PMID 17690096]. A subsequent publication reported that the enzyme phosphorylates phytate to a product that is different from the product of the IP6K enzymes (which are 5-kinases). The exact nature of the products was not known at the time, but it was suggested that the enzyme probably phosphorylates the 4/6 positions [PMID 17412958]. However, uppon development of better techniques, it was shown that the enzyme is a 1/3 kinase [PMID 18981179]. The enzyme was shown to be activated by osmotic stress [PMID 17702752].
   enzyme: 5-diphosphoinositol-pentakisphosphate 3-kinase, encoded by PPIP5K1; located in cytosol; evidence: experimental, PMID 18981179. Note: inositol hexakisphosphate and diphosphoinositol-pentakisphosphate kinase 1 (PPIP5K) is a 1/3-kinase that catalyzes the addition of a second phosphate group to a phosphate group at positions 1 or 3 of the inositol ring. The enzyme can accept phytate, forming 1D-myo-inositol 1-diphosphate 2,3,4,5,6-pentakisphosphate and 1D-myo-inositol 3-diphosphate 1,2,4,5,6-pentakisphosphate, or it can act on the product of IP6K enzymes, 1D-myoinositol 5-diphosphate 1,2,3,4,6-pentakisphosphate, to generate either 1D-myo-inositol 1,5-bis(diphosphate) 2,3,4,6-tetrakisphosphate or 3,5-bisdiphosphoinositol-1D-myo-inositol 2,3,4,6-tetrakisphosphate [PMID 18981179]. The enzyme was initially identified and purified from rat brain [PMID 17702752]. BLAST searches against the rat protein sequence detected two human isoforms, named HS09822 and HS07278. Recombinant human HS09822, expressed in Escherichia coli, was found to phosphorylate a diphospho-1D-myo-inositol pentakisphosphate to a bis(diphospho)-1D-myo-inositol tetrakisphosphate with Vmax = 8.3 nmol/mg of protein/min [PMID 17702752]. The genes encoding the two isoenzymes were independently and simultaneously isolated by a second group [PMID 17690096]. Northern blot analysis indicated that HS09822 is expressed in a variety of tissues and is enriched in skeletal muscle, heart, and brain. Upon the purification of recombinant proteins, this group found that the proteins also catalyzed a robust IP6 kinase activity [PMID 17690096]. A subsequent publication reported that the enzyme phosphorylates phytate to a product that is different from the product of the IP6K enzymes (which are 5-kinases). The exact nature of the products was not known at the time, but it was suggested that the enzyme probably phosphorylates the 4/6 positions [PMID 17412958]. However, uppon development of better techniques, it was shown that the enzyme is a 1/3 kinase [PMID 18981179]. The enzyme was shown to be activated by osmotic stress [PMID 17702752].
   enzyme: 5-diphosphoinositol-pentakisphosphate 3-kinase, encoded by PPIP5K2; evidence: experimental, PMID 18981179. Note: inositol hexakisphosphate/diphosphoinositol-pentakisphosphate kinase 2(PPIP5K) is a 1/3-kinase that catalyzes the addition of a second phosphate group to a phosphate group at positions 1 or 3 of the inositol ring. The enzyme can accept phytate, forming 1D-myo-inositol 1-diphosphate 2,3,4,5,6-pentakisphosphate and 1D-myo-inositol 3-diphosphate 1,2,4,5,6-pentakisphosphate, or it can act on the product of IP6K enzymes, 1D-myoinositol 5-diphosphate 1,2,3,4,6-pentakisphosphate, to generate either 1D-myo-inositol 1,5-bis(diphosphate) 2,3,4,6-tetrakisphosphate or 3,5-bisdiphosphoinositol-1D-myo-inositol 2,3,4,6-tetrakisphosphate [PMID 18981179]. The enzyme was initially identified and purified from rat brain [PMID 17702752]. BLAST searches against the rat protein sequence detected two human isoforms, named HS09822 and HS07278. Recombinant human HS07278, expressed in Escherichia coli, was found to phosphorylate a diphospho-1D-myo-inositol pentakisphosphate to a bis(diphospho)-1D-myo-inositol tetrakisphosphate. Overexpression in human embryonic kidney cells substantially increased levels of (PP)2-InsP4 [PMID 17702752]. The genes encoding the two isoenzymes were independently and simultaneously isolated by a second group [PMID 17690096]. Northern blot analysis indicated that HS09822 is expressed in a variety of tissues and is enriched in skeletal muscle, heart, and brain. Upon the purification of recombinant proteins, this group found that the proteins also catalyzed a robust IP6 kinase activity [PMID 17690096]. A subsequent publication reported that the enzyme phosphorylates phytate to a product that is different from the product of the IP6K enzymes (which are 5-kinases). The exact nature of the products was not known at the time, but it was suggested that the enzyme probably phosphorylates the 4/6 positions [PMID 17412958]. However, uppon development of better techniques, it was shown that the enzyme is a 1/3 kinase [PMID 18981179]. The enzyme was shown to be activated by osmotic stress [PMID 17702752].
   enzyme: Inositol hexakisphosphate and diphosphoinositol-pentakisphosphate kinase 1, encoded by PPIP5K1; located in cytosol. Note: inositol hexakisphosphate and diphosphoinositol-pentakisphosphate kinase 1 (PPIP5K) is a 1/3-kinase that catalyzes the addition of a second phosphate group to a phosphate group at positions 1 or 3 of the inositol ring. The enzyme can accept phytate, forming 1D-myo-inositol 1-diphosphate 2,3,4,5,6-pentakisphosphate and 1D-myo-inositol 3-diphosphate 1,2,4,5,6-pentakisphosphate, or it can act on the product of IP6K enzymes, 1D-myoinositol 5-diphosphate 1,2,3,4,6-pentakisphosphate, to generate either 1D-myo-inositol 1,5-bis(diphosphate) 2,3,4,6-tetrakisphosphate or 3,5-bisdiphosphoinositol-1D-myo-inositol 2,3,4,6-tetrakisphosphate [PMID 18981179]. The enzyme was initially identified and purified from rat brain [PMID 17702752]. BLAST searches against the rat protein sequence detected two human isoforms, named HS09822 and HS07278. Recombinant human HS09822, expressed in Escherichia coli, was found to phosphorylate a diphospho-1D-myo-inositol pentakisphosphate to a bis(diphospho)-1D-myo-inositol tetrakisphosphate with Vmax = 8.3 nmol/mg of protein/min [PMID 17702752]. The genes encoding the two isoenzymes were independently and simultaneously isolated by a second group [PMID 17690096]. Northern blot analysis indicated that HS09822 is expressed in a variety of tissues and is enriched in skeletal muscle, heart, and brain. Upon the purification of recombinant proteins, this group found that the proteins also catalyzed a robust IP6 kinase activity [PMID 17690096]. A subsequent publication reported that the enzyme phosphorylates phytate to a product that is different from the product of the IP6K enzymes (which are 5-kinases). The exact nature of the products was not known at the time, but it was suggested that the enzyme probably phosphorylates the 4/6 positions [PMID 17412958]. However, uppon development of better techniques, it was shown that the enzyme is a 1/3 kinase [PMID 18981179]. The enzyme was shown to be activated by osmotic stress [PMID 17702752].
   follows step 3

The pathway described above is: inositol pyrophosphates biosynthesis (part 3 of 5)
